Glycine biosynthesis in Nitratiruptor sp. (strain SB155-2)

Class: Amino-acid biosynthesis

Sub-pathway: glycine from L-serine
Step 1 of 1: Serine hydroxymethyltransferase, gene glyA (NIS_1178), UniProt A6Q478, EC 2.1.2.1
  (6R)-5,10-methylene-5,6,7,8-tetrahydrofolate + glycine + H2O = (6S)-5,6,7,8-tetrahydrofolate + L-serine [RHEA:15481]
  Cofactors: pyridoxal 5'-phosphate
  Location: Cytoplasm
  Evidence for the pathway: by sequence model
